Cyclin-dependent kinase 5 activator 1 (gene CDK5R1, UniProt Q28199, BMDBP01090)

Organism: Bos taurus
Type: enzyme
General function: Involved in cadherin binding
Specific function: p35 is a neuron specific activator of CDK5. The complex p35/CDK5 is required for neurite outgrowth and cortical lamination. Involved in dendritic spine morphogenesis by mediating the EFNA1-EPHA4 signaling. Activator of TPKII. The complex p35/CDK5 participates in the regulation of the circadian clock by modulating the function of CLOCK protein: phosphorylates CLOCK at 'Thr-451' and 'Thr-461' and regulates the transcriptional activity of the CLOCK-ARNTL/BMAL1 heterodimer in association with altered stability and subcellular distribution (By similarity).

Associated metabolites
D-Glutamic acid